MNXR119231: 7-deoxyloganetic acid methyltransferase

Reaction: 7-deoxyloganetate + S-adenosyl-L-methionine = S-adenosyl-L-homocysteine + 7-deoxyloganetin
Mass and charge balanced.
EC numbers: 2.1.1

The same reaction in each source database:
- MetaCyc RXN-15238 (7-deoxyloganetic acid methyltransferase): S-adenosyl-L-methionine + 7-deoxyloganetate => 7-deoxyloganetin + S-adenosyl-L-homocysteine
- ModelSEED rxn48144 (7-deoxyloganetic acid methyltransferase): S-Adenosyl-L-methionine + 7-deoxyloganetate = S-Adenosyl-homocysteine + 7-Deoxyloganetin
